LINC02865 (Homo sapiens): relations recorded in Comparative Toxicogenomics Database

LINC02865 is affected by S-(1,2-dichlorovinyl)-L-cysteine [PMID 35811015]; lipopolysaccharide [PMID 35811015].